Integrin signaling in CLL
The B-cell receptor signaling pathway as a therapeutic target in CLL. Jennifer A. Woyach, et al. Blood. 2012 Aug 9;120(6):1175-1184. PMC3418714, F2

Integrin signaling in CLL. (A) Inside-out integrin signaling. Signaling through the BCR, dependent on Btk and PLC-γ2, activates the cytoplasmic domain of the integrin, causing a conformational change to the open, active form. This form has high affinity for ligand binding and induces cell migration and adhesion. (B) Outside-in integrin signaling. Ligand binding to an integrin induces signals that can lead to growth, differentiation, survival, or apoptosis.

Text mining of the figure suggests these Homo sapiens genes: BCR, BTK, LYN, SYK, BLNK
